FAM181A (Homo sapiens): relations recorded in Comparative Toxicogenomics Database

FAM181A is affected by Tetrachlorobisphenol A [PMID 31326446]; aflatoxin B1 [PMID 21641981, 27153756]; benzo[a]pyrene [PMID 27901495]; tebuconazole [PMID 30458266]; valproic acid [PMID 29154799].